lemongrass oil
Rattus norvegicus, Comparative Toxicogenomics Database, MeSH C052901

Effects on cell and tissue processes:
- lemongrass oil results in decreased membrane lipid catabolic process, in Liver (PMID 29389585)
- lemongrass oil results in increased positive regulation of glucuronosyltransferase activity, in Liver (PMID 29389585)
- [lemongrass oil results in decreased reactive oxygen species metabolic process] which results in decreased abundance of Reactive Oxygen Species, in Liver (PMID 29389585)
